CEP152 (Homo sapiens): relations recorded in Comparative Toxicogenomics Database
Gene-to-gene relations here were derived automatically, often by joining two papers through a shared chemical. They need not mean that one gene acts on the other.

CEP152 has its state changed by AQP7 [PMID 11972053, 32406909]; AQP9 [PMID 11972053, 19341753, 32406909]; AS3MT [PMID 28537708, 32406909]; CTSL [PMID 23968587, 32406909]; GSTO1 [PMID 16930657, 32406909]; PNP [PMID 12928150, 19248796, 32406909]; SLCO1B1 [PMID 16479312, 32406909].
CEP152 is affected by 17beta-estradiol [PMID 19167446]; CGP 52608 [PMID 28238834]; Dasatinib [PMID 20579391]; FR900359 [PMID 37730182]; Lactic Acid [PMID 30851411]; N(alpha)-methyl-L-tryptophan [PMID 31054353]; N-Nitrosopyrrolidine [PMID 32234424]; Resveratrol [PMID 19167446]; acrolein [PMID 32699268]; acrylamide [PMID 32763439]; aflatoxin B1 [PMID 27153756]; all-trans-retinoic acid [PMID 33167477]; alpha-pinene [PMID 32699268]; arsenite(3-) [PMID 32406909]; azathioprine [PMID 22623647]; benzo[a]pyrene [PMID 27901495]; bisphenol A [PMID 29275510, 32156529]; butanal [PMID 26079696]; calcitriol [PMID 21592394]; coumarin [PMID 35688186]; coumestrol [PMID 19167446]; cyclosporin A [PMID 25562108]; dicrotophos [PMID 28302478]; ethyl methanesulfonate [PMID 23649840]; lead(0) [PMID 19921347].
CEP152 is affected by methyl methanesulfonate [PMID 23649840]; ozone [PMID 32699268]; paracetamol [PMID 22230336]; perfluorononanoic acid [PMID 32588087]; polychlorobiphenyl [PMID 21334430]; quercetin [PMID 14750173, 21632981]; ribonucleotide; sunitinib [PMID 31533062]; temozolomide [PMID 31758290]; testosterone [PMID 21592394]; valproic acid [PMID 23179753]; volatile organic compound [PMID 32699268].
CEP152 is in a complex with G3BP1; RORA.